Diazinon
Paracentrotus lividus, Comparative Toxicogenomics Database, MeSH D003976

Diazinon affects the localization of protein:
- OTX2 (PMID 18224450)
